(R)-3-hydroxy-cis-vacc-11-enoyl-[acyl-carrier protein] (cpd15370) in ModelSEED biochemistry

formula C29H53N2O9PRS, charge -1, mass 637.0

BiGG 3hcvac11eACP

Formed in:
- NADPH + H+ + 3-oxo-cis-vacc-11-enoyl-[acyl-carrier protein] <=> NADP + (R)-3-hydroxy-cis-vacc-11-enoyl-[acyl-carrier protein] (rxn07993, EC 1.1.1.100)
Consumed in:
- (R)-3-hydroxy-cis-vacc-11-enoyl-[acyl-carrier protein] <=> H2O + trans-3-cis-11-vacceoyl-[acyl-carrier protein] (rxn07980, EC 4.2.1.61)